Pathway figure: Role of guanylate-binding protein-1 in colorectal carcinoma and inflammatory bowel diseases
Paper: Pathophysiological role of guanylate-binding proteins in gastrointestinal diseases. Nathalie Britzen-Laurent, et al. World J Gastroenterol. 2016 Jul 28;22(28):6434-6443. PMC4968125, F2

Caption: Role of guanylate-binding protein-1 in colorectal carcinoma and inflammatory bowel diseases. In colorectal carcinoma (CRC), guanylate-binding protein (GBP)-1 expression is associated with a Th1-dominated micromileu and results in an angiostatic vasculature. In CRC tumor cells, expression of GBP-1 induces an anti-tumorigenic phenotype. Absence of expression in tumor cells in a GBP-1-positive context indicates a mechanism of resistance. In T-cells, GBP-1 participates in the modulation of the T-cell receptor signaling pathway. In inflammatory bowel disease (IBD), GBP-1 expression is elevated in active disease and inhibits the proliferation of intestinal epithelial cells, thereby exerting a protective effect against the loss of barrier function and apoptosis. Here again, GBP-1 is associated with angiostasis and T-cell regulation. INF: Interferon; IL: Interleukin.
